EC 6.3.1.5: NAD+ synthase (BRENDA) (part 2 of 2)
Reaction: ATP + deamido-NAD+ + NH3 = AMP + diphosphate + NAD+

Stockman, B.J. 2-Fluoro-ATP as a versatile tool for 19F NMR-based activity screening (2008), J. Am. Chem. Soc., 130, 5870-5871.
Organisms: Staphylococcus aureus
Substrates and products: 2-fluoro-ATP + deamido-NAD+ + NH3 -> 2-fluoro-AMP + diphosphate + NAD+
Application: analysis (use of substrate 2-fluro-ATP as tool for 18F NMR-based activity screening)

Sorci, L.; Martynowski, D.; Rodionov, D.A.; Eyobo, Y.; Zogaj, X.; Klose, K.E.; Nikolaev, E.V.; Magni, G.; Zhang, H.; Osterman, A.L. Nicotinamide mononucleotide synthetase is the key enzyme for an alternative route of NAD biosynthesis in Francisella tularensis (2009), Proc. Natl. Acad. Sci. USA, 106, 3083-3088.
Organisms: Francisella tularensis
Protein: A0A0B3VMT3
Substrates and products: ATP + deamido-NAD+ + NH3 -> AMP + diphosphate + NAD+; ATP + deamido-NMN + NH3 -> AMP + diphosphate + NMN (existence of an alternative route of NAD synthesis where the amidation of NaMN to nicotinamide mononucleotide occurs before the adenylylation reaction, which converts the intermediate to the NAD cofactor. The first step is catalyzed by Francisella tularensis NadE)
KM: 0.2 mM for deamido-NMN; 5.82 mM for deamido-NAD+
kcat: 0.25 s-1 for deamido-NAD+; 0.5 s-1 for deamido-NMN
kcat/KM: 43 mM-1 s-1 for deamido-NAD+; 2500 mM-1 s-1 for deamido-NMN
Function: physiological function (existence of an alternative route of NAD synthesis where the amidation of NaMN to nicotinamide mononucleotide occurs before the adenylylation reaction, which converts the intermediate to the NAD cofactor. The first step is catalyzed by Francisella tularensis NadE)
Crystal structure: to 1.9 A resolution

De Ingeniis, J.; Kazanov, M.D.; Shatalin, K.; Gelfand, M.S.; Osterman, A.L.; Sorci, L. Glutamine versus ammonia utilization in the NAD synthetase family (2012), PLoS One, 7, e39115.
Organisms: Methanocaldococcus jannaschii, Methanocaldococcus jannaschii DSM 2661
Protein: nadE (Q58747) [Methanocaldococcus jannaschii, Methanocaldococcus jannaschii DSM 2661]
Natural substrates and products: ATP + deamido-NAD+ + NH3 -> AMP + diphosphate + NAD+ (last step of NAD synthesis) [Methanocaldococcus jannaschii, Methanocaldococcus jannaschii DSM 2661]
Substrates and products: ATP + deamido-NAD+ + NH3 -> AMP + diphosphate + NAD+ (no activity with glutamine as the amide donor) [Methanocaldococcus jannaschii, Methanocaldococcus jannaschii DSM 2661]
KM: 0.13 mM for deamido-NAD+ (pH 7.5, 37°C) [Methanocaldococcus jannaschii]
kcat: 0.2 s-1 for deamido-NAD+ (pH 7.5, 37°C) [Methanocaldococcus jannaschii]
Function: metabolism (last step of NAD synthesis) [Methanocaldococcus jannaschii]
Names used: ammonia-dependent NADS [Methanocaldococcus jannaschii]; MJ1352 (locus name) [Methanocaldococcus jannaschii]; mj_NADS [Methanocaldococcus jannaschii]; NAD synthetase [Methanocaldococcus jannaschii]; NadE [Methanocaldococcus jannaschii]

Arbade, G.K.; Srivastava, S.K. Cloning, expression, purification, crystallization and preliminary X-ray diffraction studies of NAD synthetase from methicillin-resistant Staphylococcus aureus (2015), Acta Crystallogr. Sect. F, 71, 763-769 .
Organisms: Staphylococcus aureus, Staphylococcus aureus COL
Protein: nadE (Q5HEK9) [Staphylococcus aureus, Staphylococcus aureus COL]
Natural substrates and products: ATP + deamido-NAD+ + NH3 -> AMP + diphosphate + NAD+ [Staphylococcus aureus, Staphylococcus aureus COL]
Cofactors: ATP [Staphylococcus aureus]
Metals and ions: Mg2+ (required) [Staphylococcus aureus]
Function: evolution (the genes encoding the enzymes nicotinic acid mononucleotide adenylyltransferase (NaMNAT), NAD synthetase and NAD kinase responsible for the downstream conversion of nicotinic acid mononucleotide (NaMN) to NAD and NAD(P) are conserved in almost all investigated bacterial genomes) [Staphylococcus aureus]; metabolism (NAD synthetases are critical as they catalyze the amidation of nicotinic acid adenine dinucleotide (NaAD) to yield the enzyme cofactor NAD, which is the last step in NAD synthesis. NAD synthetase catalyzes the last step in the biosynthesis of nicotinamide adenine dinucleotide, making it a crucial intermediate enzyme linked to the biosynthesis of several amino acids, purine and pyrimidine nucleotides, coenzymes and antibiotics) [Staphylococcus aureus]
Crystal structure: purified recombinant His-tagged enzyme enzyme, hanging drop vapour diffusion method, mixing of 0.002-0.004 ml of 10 mg/ml protein in 20 mM TrisHCl, pH 8.5, 200 mM NaCl, and 5% glycerol, with 0.002-0.004 ml of reservoir solution containing 200 mM CaCl2, 100 mM TrisHCl, pH 7.5, 22% PEG 4000, and equilibration against 0.4 ml of reservoir solution, 20°C, 1 week, X-ray diffraction structure determination and analysis at 2.03 A resolution [Staphylococcus aureus]
Cloning: gene nadE, sequence comparisons, recombinant expression of His-tagged enzyme in Escherichia coli strain BL21(DE3) [Staphylococcus aureus]
Purification: recombinant His-tagged enzyme from Escherichia coli strain BL21(DE3) by nickel affinity chromatography and gel filtration [Staphylococcus aureus]
Application: drug development (enzymes involved in NAD metabolism and synthesis are significant drug targets as NAD is a central player in several cellular processes) [Staphylococcus aureus]
Names used: NAD synthetase [Staphylococcus aureus]; NadE [Staphylococcus aureus]; NH3-dependent NAD+ synthetase [Staphylococcus aureus]

Park, Y.; Yeo, H.; Lee, J. Structural analysis of the NH3-dependent NAD+ synthetase from Deinococcus radiodurans (2014), Bull. Korean Chem. Soc., 35, 2863-2866 .
Organisms: Deinococcus radiodurans, Deinococcus radiodurans ATCC 13939 / DSM 20539 / JCM 16871 / LMG 4051 / NBRC 15346 / NCIMB 9279 / R1 / VKM B-1422
Protein: nadE (Q9RYV5) [Deinococcus radiodurans, Deinococcus radiodurans ATCC 13939 / DSM 20539 / JCM 16871 / LMG 4051 / NBRC 15346 / NCIMB 9279 / R1 / VKM B-1422]
Subunits: enzyme structure analysis, overview [Deinococcus radiodurans]
Crystal structure: purified recombinant detagged enzyme, sitting drop vapor diffusion method, mixing of 30 mg/ml protein in 0.2 M NaCl, 20 mM Tris-HCl, pH 8.0, 1 mM DTT, 5 mM MgCl2, and 5% glycerol, with reservoir solution containing 20% PEG 4000, 0.2 M lithium sulfate, 0.1 M MES, pH 6.0, 23°C, 3 days, method optimization, X-ray diffraction structure determination and analysis at 2.60 A resolution, molecular replacement [Deinococcus radiodurans]
Cloning: gene nadE, recombinant expression of the His-tagged enzyme in Escherichia coli strain BL21(DE3) star pLysS [Deinococcus radiodurans]
Purification: recombinant His-tagged enzyme from Escherichia coli strain BL21(DE3) star pLysS by nickel affinity chromatography, tag cleavage by a protease, another step of nickel affinity chromatography, and gel filtration [Deinococcus radiodurans]
Names used: draNADS [Deinococcus radiodurans]; NadE [Deinococcus radiodurans]; NH3-dependent NAD+ synthetase [Deinococcus radiodurans]

Rodionova, I.A.; Schuster, B.M.; Guinn, K.M.; Sorci, L.; Scott, D.A.; Li, X.; Kheterpal, I.; Shoen, C.; Cynamon, M.; Locher, C.; Rubin, E.J.; Osterman, A.L. Metabolic and bactericidal effects of targeted suppression of NadD and NadE enzymes in mycobacteria (2014), mBio, 5, e00747-13 .
Organisms: Mycobacterium tuberculosis, Mycolicibacterium smegmatis
Protein: A0A0U0RRS4 [Mycobacterium tuberculosis]
Natural substrates and products: ATP + deamido-NAD+ + NH3 -> AMP + diphosphate + NAD+ [Mycolicibacterium smegmatis, Mycobacterium tuberculosis]
Cofactors: ATP [Mycolicibacterium smegmatis, Mycobacterium tuberculosis]
Metals and ions: Mg2+ (required) [Mycolicibacterium smegmatis, Mycobacterium tuberculosis]
Function: malfunction (induced degradation of NadE enzyme shows a strong bactericidal effect which coincided with anticipated changes in relative levels of NaAD intermediate (substrate of NadE) and ultimate depletion of the NAD(H) pool. The disruption of NAD production in the cell via genetic suppression of the essential enzymes (NadD and NadE) involved in the last two steps of NAD biogenesis leads to cell death, even under dormancy conditions. Proteolytic degradation of the enzyme leads to depletion of the NAD cofactor pool, which suppresses metabolic flux through numerous NAD(P)-dependent pathways of central metabolism of carbon and energy production, phenotype, overview) [Mycolicibacterium smegmatis]; malfunction (the disruption of NAD production in the cell via genetic suppression of the essential enzymes (NadD and NadE) involved in the last two steps of NAD biogenesis leads to cell death, even under dormancy conditions. Proteolytic degradation of either target enzyme leads to depletion of the NAD cofactor pool, which suppresses metabolic flux through numerous NAD(P)-dependent pathways of central metabolism of carbon and energy production) [Mycobacterium tuberculosis]; metabolism (NaMN adenylyltransferase (NadD) and NAD synthetase (NadE) are the key enzymes of NAD biosynthesis) [Mycolicibacterium smegmatis, Mycobacterium tuberculosis]
Variants: knockout of gene nadE [Mycolicibacterium smegmatis]
Application: drug development (NadE is a antimycobacterial drug target) [Mycolicibacterium smegmatis, Mycobacterium tuberculosis]; pharmacology (NadE is a antimycobacterial drug target) [Mycolicibacterium smegmatis, Mycobacterium tuberculosis]
Names used: NAD synthetase [Mycolicibacterium smegmatis, Mycobacterium tuberculosis]; NadE [Mycolicibacterium smegmatis, Mycobacterium tuberculosis]